Pathway: L-leucine biosynthesis
Organism: Yersinia pestis (strain Pestoides F)

Class: Amino-acid biosynthesis

Sub-pathway: L-leucine from 3-methyl-2-oxobutanoate
Step 1 of 4: 2-isopropylmalate synthase, gene leuA (YPDSF_3106), UniProt A4TQA2, EC 2.3.3.13
  3-methyl-2-oxobutanoate + acetyl-CoA + H2O = (2S)-2-isopropylmalate + CoA + H(+) [RHEA:21524]
  Cofactors: Mn(2+)
  Location: Cytoplasm
  Evidence for the pathway: by sequence model
Step 2 of 4: 3-isopropylmalate dehydratase large subunit, gene leuC (YPDSF_3108), UniProt A4TQA4, EC 4.2.1.33
  (2R,3S)-3-isopropylmalate = (2S)-2-isopropylmalate [RHEA:32287]
  Cofactors: [4Fe-4S] cluster
  Function: Catalyzes the isomerization between 2-isopropylmalate and 3-isopropylmalate, via the formation of 2-isopropylmaleate.
  Evidence for the pathway: by sequence model
Step 2 of 4: 3-isopropylmalate dehydratase small subunit, gene leuD (YPDSF_3109), UniProt A4TQA5, EC 4.2.1.33
  (2R,3S)-3-isopropylmalate = (2S)-2-isopropylmalate [RHEA:32287]
  Function: Catalyzes the isomerization between 2-isopropylmalate and 3-isopropylmalate, via the formation of 2-isopropylmaleate.
  Evidence for the pathway: by sequence model
